Regulon: GlcC regulon
Organism: Burkholderia phymatum STM815
Source: RegPrecise 3
Regulator type: Transcription factor
Regulation mode: activator (repressor)
Size: 10 genes in 5 operons
Method: comparative genomics reconstruction; positions are relative to the first gene's start codon
Biological process: Glycolate utilization
Effector: Glycolate
Regulator family: GntR/Others
Regulator locus tag: Bphy_7453, Bphy_5644
Regulog: GlcC - Burkholderia

Regulated operons:
- glcG-glcB. Site: ACTGGTATGACCAGT at -188 (score 4.9). Genes: glcG (Bphy_6609): Hypothetical protein GlcG in glycolate utilization operon; glcB (Bphy_6610): Malate synthase G (EC 2.3.3.9).
- glcD-glcE-glcF. Sites: ACTGGTATGACCACT at -220 (score 4.6); ACTGGTACGACCACT at -113 (score 4.9). Genes: glcD (Bphy_7454): Glycolate dehydrogenase (EC 1.1.99.14), subunit GlcD; glcE (Bphy_7455): Glycolate dehydrogenase (EC 1.1.99.14), FAD-binding subunit GlcE; glcF (Bphy_7456): Glycolate dehydrogenase (EC 1.1.99.14), iron-sulfur subunit GlcF.
- glcD-glcE-glcF. Sites: ACTGGTATGACCACT at -234 (score 4.6); ACTGGTATTACCACT at -126 (score 4.8). Genes: glcD (Bphy_5643): Glycolate dehydrogenase (EC 1.1.99.14), subunit GlcD; glcE (Bphy_5642): Glycolate dehydrogenase (EC 1.1.99.14), FAD-binding subunit GlcE; glcF (Bphy_5641): Glycolate dehydrogenase (EC 1.1.99.14), iron-sulfur subunit GlcF.
- glcC. Sites: AGTGGTCGTACCAGT at -120 (score 5.8); AGTGGTCATACCAGT at -13 (score 5.9). Genes: glcC (Bphy_7453): Glycolate utilization operon transcriptional activator GlcC.
- glcC. Sites: AGTGGTAATACCAGT at -109 (score 5.7); AGTGGTCATACCAGT at -1 (score 5.9). Genes: glcC (Bphy_5644): Glycolate utilization operon transcriptional activator GlcC.
